GPNMB (glycoprotein (transmembrane) nmb)
Signalling relations curated in SPIKE. Organism: Homo sapiens.

- Interacts with: SMAD4 (IP) [PMID 15231748, 16189514]